Pathway figure: Comprehensive VCell modeling of the actin cytoskeleton
Paper: There is More Than One Way to Model an Elephant. Experiment-Driven Modeling of the Actin Cytoskeleton. Jonathon A. Ditlev, et al. Biophys J. 2013 Feb 5;104(3):520-532. PMC3566448, Figure 2

Caption: Comprehensive VCell modeling of the actin cytoskeleton. Because of the open nature of models in the VCell, original models can be simplified and/or adapted at the user’s discretion to investigate previously unstudied aspects of actin regulation without building a new model. These models can then be used in a variety of geometries, i.e., lamellipodia or dendritic spines, or with a variety of experimentally simulatable systems, i.e., CALI or FRAP. (A) In the original Actin Dendritic Nucleation model (), the actin cytoskeleton is regulated by the Arp2/3 complex, capping protein, cofilin, profilin, and thymosin-β4. (B) Building on the base model in (A), Kapustina and colleagues () added VASP regulation of capping protein and modeled the effects of CALI and FRAP on eGFP-capping protein-regulated actin dynamics. (C) Using an optimized version of the model, Ditlev and colleagues () created an upstream signaling module that activated Arp2/3 complex. With this reaction scheme, a previously unappreciated mechanism of the Nck/N-WASp/Arp2/3 complex pathway was elucidated.
